Reaction: UDP-D-glucose + Vomilenine <-> UDP + Raucaffricine (SABIO-RK)
Pathways: Biosynthesis of secondary metabolites; Indole alkaloid biosynthesis
KEGG Reaction: R05882